Organism: Escherichia coli K-12 MG1655
EC: 2.8.3.8, 2.8.3.-
General function: Involved in CoA-transferase activity

## Metabolites
Acetic acid; Acetyl-CoA

## Gene Ontology
Component: intracellular membrane-bounded organelle; membrane-bounded organelle; mitochondrion; organelle
Function: catalytic activity; CoA-transferase activity; transferase activity; transferase activity, transferring sulfur-containing groups
Process: catabolic process; cellular catabolic process; ketone body catabolic process; metabolic process

## References
PMID 9097039, PMID 9278503, PMID 7984428, PMID 3541912, PMID 16738553

Protein: Uncharacterized protein ydiF (ydiF, b1694, UniProt P37766)